Model for the acceleration of flowering in response to the removal of PHY Pfr during far-red enrichment
Acceleration of Flowering during Shade Avoidance in Arabidopsis Alters the Balance between FLOWERING LOCUS C-Mediated Repression and Photoperiodic Induction of Flowering. Amanda C. Wollenberg, et al. Plant Physiol. 2008 Nov;148(3):1681-1694. PMC2577263, F7

Model for the acceleration of flowering in response to the removal of PHY Pfr during far-red enrichment. Reduction in Pfr levels relieves repression of the photoperiod pathway at several stages (light gray lines). Regulation of CO transcription might involve modification of the phase of GI expression. Removal of Pfr may also release a photoperiod-independent floral promotion pathway (dashed line) under certain conditions (e.g. total loss of PHYB Pfr). PFT1 negatively regulates Pfr signaling pathways, so loss of PFT1 in the pft1 mutant leads to more effective floral repression and later flowering only when there is at least some Pfr present (e.g. in the phyB mutant, which still has high PHYD and PHYE Pfr levels). Derepression of the photoperiod pathway (black lines) during far-red exposure shifts the balance toward floral promotion even in the presence of an active FRI allele and elevated FLC levels; FLC-mediated repression of flowering (dark gray lines) buffers the acceleration but is eventually bypassed.

Text mining of the figure suggests these Homo sapiens genes: MAF1
